dihydropyrimidine dehydrogenase (NADP+)
KEGG ortholog K00207
Symbol: DPYD
EC: 1.3.1.2

Reactions catalysed:
- 5,6-Dihydrouracil + NADP+ <=> Uracil + NADPH + H+ (R00978)
- (R)-5,6-Dihydrothymine + NADP+ <=> Thymine + NADPH + H+ (R01415)
- 5-FU + NADPH + H+ <=> 5,6-Dihydro-5-fluorouracil + NADP+ (R08226)

Pathways:
- Pyrimidine metabolism (map00240)
- beta-Alanine metabolism (map00410)
- Pantothenate and CoA biosynthesis (map00770)
- Drug metabolism - other enzymes (map00983)
- Metabolic pathways (map01100)

Modules:
- Pyrimidine degradation, uracil => beta-alanine, thymine => 3-aminoisobutanoate (M00046)

Diseases:
- Dihydropyrimidine dehydrogenase deficiency (H00193)

Functional classification:
- Enzymes > 1. Oxidoreductases > 1.3  Acting on the CH-CH group of donors > 1.3.1  With NAD+ or NADP+ as acceptor > 1.3.1.2  dihydropyrimidine dehydrogenase (NADP+)

Genes in model organisms:
- Homo sapiens (human): DPYD
- Mus musculus (house mouse): Dpyd
- Drosophila melanogaster (fruit fly): su(r)
- Caenorhabditis elegans (nematode): dpyd-1
- Arabidopsis thaliana (thale cress): PYD1
- Rattus norvegicus (rat): Dpyd
- Danio rerio (zebrafish): dpydb, dpyda
- Oryza sativa japonica (Japanese rice): 4330657

Cross-references:
- GO: 0017113

References:
- Yokota H et al. cDNA cloning and chromosome mapping of human dihydropyrimidine dehydrogenase, an enzyme associated with 5-fluorouracil toxicity and congenital thymine uraciluria. J Biol Chem 269:23192-6 (1994) PMID:8083224
